A drug

Properties:
Formula: C9H9ClN2O
Exact mass: 196.0403
Mol weight: 196.63

Efficacy:
Appetite suppressant

Interactions:
Drug interaction

Class:
Gastrointestinal agent
DG01705  Anoretic

Name of this drug: Clominorex (USAN/INN)
KEGG drug D03552

Classification:
Drug groups > Gastrointestinal agent > DG01705  Anoretic

Cross-references:
CAS: 3876-10-6
PubChem: 17397672
LigandBox: D03552
NIKKAJI: J8.270H
